iCW773R: Murein Recycling
Organism: Corynebacterium glutamicum ATCC 13032
1 reaction and 1 gene.
The model file names no subsystems; reactions are grouped by the subsystem or pathway that their identifiers have in BiGG, VMH, KEGG or MetaCyc, so a group may be only a fragment of its pathway.

reaction | equation | compartment | EC | gene rule | PMID
N-Acetyl-D-glucosamine(anhydrous)N-Acetylmuramyl-tetrapeptide amidase | N-Acetyl-D-glucosamine(anhydrous)N-Acetylmuramyl-tetrapeptide + H2O -> L-alanine-D-glutamate-meso-2,6-diaminoheptanedioate-D-alanine + N-Acetyl-D-glucosamine(anhydrous)N-Acetylmuramic acid | cytosol | - | CGL_RS03430 [Cgl0686] | -